Pcnxl4: innate immunity interactions
Curated in InnateDB. Organism: Mus musculus.

- Pcnxl4 interacts with Irf8 (physical association; Pcnxl4 dna). chromatin immunoprecipitation array, macrophage, ascites, PMID 21731497